Organism: Mammalia
Source: CORUM
Cell line: ASM (Airway smooth muscle) cells of guinea pig
Purification: coimmunoprecipitation
Reference: PMID 12480944

Subunits (4):
- MAPK1: Mitogen-activated protein kinase
- MAPK3: Mitogen-activated protein kinase
- PDGFRB: Platelet-derived growth factor receptor beta
- S1PR1: Uncharacterized protein

Complex: Pdgfrb-S1pr1-phosphorylated p42/p44 Mapk complex, PDGF stimulated
The treatment of ASM cells with PDGF-AB stimulated the phosphorylation of p42/p44 MAPK (ERK1/ERK2), and this phosphorylated p42/p44 MAPK associates with the PDGF-beta receptor-S1P1 receptor complex.S1P and PDGF promoted the co-internalization of PDG-beta receptor andS1P1 receptor in the same endocytic vesicles.
Functions: ERK1 and ERK2 cascade
